EC 4.2.3.21: vetispiradiene synthase (BRENDA)
Reaction: (2E,6E)-farnesyl diphosphate = vetispiradiene + diphosphate
Class: Lyases > Carbon-oxygen lyases > Acting on phosphates
Synonyms: HVS, pemnaspirodiene synthase, synthase, vetispiradiene, vetispiradiene cyclase, vetispiradiene-forming farnesyl pyrophosphate cyclase
KEGG pathways: Biosynthesis of secondary metabolites; Sesquiterpenoid and triterpenoid biosynthesis
MetaCyc pathways: sesquiterpenoid phytoalexins biosynthesis

Protein in Hyoscyamus muticus: Accession codes for fragments, : Q39978, Q39979, Q39980 [Back 1995]; studied in [Mathis 1997, Martin 2001]
Substrates and products in Hyoscyamus muticus: trans,trans-farnesyl diphosphate -> vetispiradiene + diphosphate [Back 1995]; trans,trans-farnesyl diphosphate -> vetispiradiene + diphosphate (mechanism involves an initial rapid equilibrium of enzyme with substrate to form an enzyme-substrate complex, followed by a slower conversion of farnesyl diphosphate to an enzyme-bound hydrocarbon, and a subsequent rate-limiting step) [Mathis 1997]
KM in Hyoscyamus muticus: 0.002-0.005 mM for trans,trans-farnesyl diphosphate (native enzyme) [Mathis 1997]; 0.0035 mM for trans,trans-farnesyl diphosphate (recombinant enzyme) [Mathis 1997]
kcat in Hyoscyamus muticus: 0.04 s-1 for trans,trans-farnesyl diphosphate (recombinant enzyme) [Mathis 1997]
Cloning in Hyoscyamus muticus: expression of 3 cDNA clones in Escherichia coli [Back 1995]; hexahistidyl-tagged enzyme expressed in Escherichia coli, genes for vetispiradiene synthase, a chimeric 5-epi-aristolochene synthase and a chimeric sesquiterpene cyclase possessing multifunctional epi-aristolochene and vetispiradiene activity [Mathis 1997]; expression in Escherichia coli. Highest level of sesquiterpene production occurs when the enzymes are expressed in strain DH5alpha from the trc promoter of the high-copy plasmid pTrc99A in M9 medium supplemented with 0.2% v/v glycerol at 30°C [Martin 2001]
Purification in Hyoscyamus muticus: recombinant vetispiradiene synthase, a chimeric 5-epi-aristolochene synthase and a chimeric sesquiterpene cyclase possessing multifunctional epi-aristolochene and vetispiradiene activity [Mathis 1997]

Protein in Solanum tuberosum: PVS4 (Q9XIZ0) (infected with Phytophtora infestans) [Yoshioka 1999]; PVS1 (Q9XJ32) [Cui 2014]
Natural substrates and products in Solanum tuberosum: trans,trans-farnesyl diphosphate -> vetispiradiene + diphosphate (infection of Phytophthora infestans with potato tubers causes transient increase in the transcript level of vetispiradiene synthase. Wound-induced expression of the squalene synthase is suppressed in favor of the expression of vetispiradiene synthase) [Yoshioka 1999]
Substrates and products in Solanum tuberosum: trans,trans-farnesyl diphosphate -> vetispiradiene + diphosphate [Yoshioka 1999]
Expression in Solanum tuberosum: up-regulated (after 24 h incubation in the dark, the gene coding for vetispiradiene synthase pvs1 is significantly induced incultured varieties Favorita and Longshu-3. The genes coding for hydroxymethylglutaryl coenzyme A reductase and squalene synthase remain relatively stable in wild species Solanum chacoense and variety Longshu-3) [Cui 2014]
Source tissue in Solanum tuberosum: tuber (infected with Phytophtora infestans) [Yoshioka 1999]; tuber (microtuber) [Cui 2014]
Organism in Solanum tuberosum: no activity in [Krits 2007]

Protein in Nicotiana tabacum: elicitin-challenged and Ralstonia solancearum-inoculated enzyme [Keller 1998]
Substrates and products in Nicotiana tabacum: trans,trans-farnesyl diphosphate -> vetispiradiene + diphosphate [Keller 1998]
Source tissue in Nicotiana tabacum: leaf [Keller 1998]

References:
[Back 1995] Back, K.; Chappell, J. Cloning and bacterial expression of a sesquiterpene cyclase from Hyoscyamus muticus and its molecular comparison to related terpene cyclases (1995), J. Biol. Chem., 270, 7375-7381.
[Keller 1998] Keller, H.; Czernic, P.; Ponchet, M.; Ducrot, P.H.; Back, K.; Chappell, J.; Ricci, P.; Marco, Y. Sesquiterpene cyclase is not a determining factor for elicitor- and pathogen-induced capsidiol accumulation in tobacco (1998), Planta, 205, 467-476.
[Mathis 1997] Mathis, J.R.; Back, K.; Starks, C.; Noel, J.; Poulter, C.D.; Chappell, J. Pre-steady-state study of recombinant sesquiterpene cyclases (1997), Biochemistry, 36, 8340-8348.
[Yoshioka 1999] Yoshioka, H.; Yamada, N.; Doke, N. cDNA cloning of sesquiterpene cyclase and squalene synthase, and expression of the genes in potato tuber infected with Phytophthora infestans (1999), Plant Cell Physiol., 40, 993-998.
[Martin 2001] Martin, V.J.; Yoshikuni, Y.; Keasling, J.D. The in vivo synthesis of plant sesquiterpenes by Escherichia coli (2001), Biotechnol. Bioeng., 75, 497-503.
[Krits 2007] Krits, P.; Fogelman, E.; Ginzberg, I. Potato steroidal glycoalkaloid levels and the expression of key isoprenoid metabolic genes (2007), Planta, 227, 143-150.
[Cui 2014] Cui, T.; Bai, J.; Zhang, J.; Zhang, J.; Wang, D. Transcriptional expression of seven key genes involved in steroidal glycoalkaloid biosynthesis in potato microtubers (2014), NZ J. Crop Hortic. Sci., 42, 118-126.